RPL28 (SGD:S000003071)
GO-CAM causal activity model. Organism: Saccharomyces cerevisiae S288C.

Annotated activities:
- RPL28 has RNA binding [direct assay: PMID 6337137]
- RPL28 acts in cytoplasmic translation [curator inference: PMID 22096102]
- RPL28 has structural constituent of ribosome [curator inference: PMID 22096102]
Other statements:
- RPL28 (located in nucleus) [mutant phenotype: PMID 2104804]
- RPL28 (part of cytosolic large ribosomal subunit) [direct assay: PMID 22096102]